Organism: Bacillus subtilis (strain 168)

Member: Diguanylate cyclase DgcK, gene dgcK (BSU09120), UniProt P54595, EC 2.7.7.65
  2 GTP = 3',3'-c-di-GMP + 2 diphosphate [RHEA:24898] PMID:23893111
  Cofactors: Mg(2+)
  Location: Cell membrane; Multi-pass membrane protein
  Function: Catalyzes the synthesis of cyclic-di-GMP (c-di-GMP) via the condensation of 2 GTP molecules.
  Evidence for the pathway: curator inference
Member: Diguanylate cyclase DgcP, gene dgcP (BSU29650), UniProt O34325, EC 2.7.7.65
  2 GTP = 3',3'-c-di-GMP + 2 diphosphate [RHEA:24898] PMID:23893111
  Cofactors: Mg(2+)
  Evidence for the pathway: curator inference
Member: Diguanylate cyclase DgcW, gene dgcW (BSU13420), UniProt O34311, EC 2.7.7.65
  2 GTP = 3',3'-c-di-GMP + 2 diphosphate [RHEA:24898] PMID:23893111
  Cofactors: Mg(2+)
  Location: Cell membrane; Multi-pass membrane protein
  Evidence for the pathway: curator inference

Pathway: 3',5'-cyclic di-GMP biosynthesis (purine metabolism) in Bacillus subtilis (strain 168).
